Formyl-N-acetyl-5-methoxykynurenamine (cpd03353) in ModelSEED biochemistry

formula C13H16N2O4, charge 0, mass 264.0; SMILES COc1ccc(NC=O)c(C(=O)CCNC(C)=O)c1; InChIKey JYWNYMJKURVPFH-UHFFFAOYSA-N

Synonyms: N-acetyl-N-formyl-5-methoxykynuramine; N-acetyl-N-formyl-5-methoxykynurenamine; N1-acetyl-N2-formyl-5-methoxykynuramine; AFMK

KEGG C05642; MetaCyc CPD-12022; BiGG fna5moxam

Formed in:
- O2 + Melatonin => Formyl-N-acetyl-5-methoxykynurenamine (rxn02592, EC 1.13.11.52)
- H2O2 + Melatonin => 2 H+ + Formyl-N-acetyl-5-methoxykynurenamine (rxn21372)
- 2 H2O2 + Melatonin => 2 H2O + Formyl-N-acetyl-5-methoxykynurenamine (rxn43948)
Consumed in:
- H2O + Formyl-N-acetyl-5-methoxykynurenamine => Formate + H+ + AMK (rxn21374)